A lipid-related gene of Danio rerio (LIPID MAPS Proteome Database).

GO function: transferase activity (IEA)
GO process: blood vessel maturation (IMP)
Domains: Prenyltransferase/squalene oxidase; Terpenoid cyclases/protein prenyltransferase alpha-alpha toroid

This is pggt1b, protein geranylgeranyltransferase type I, beta subunit (Danio rerio).